Water
Homo sapiens, Comparative Toxicogenomics Database, MeSH D014867

Water results in increased expression of mRNA:
- FGF2 (PMID 26800359)

Water results in decreased expression of mRNA:
- HBEGF (PMID 26800359)

Interactions in context:
- AQP1 protein results in increased transport of Water (PMID 10559675, 21251984)
- Mercuric Chloride inhibits the reaction [AQP1 protein results in increased transport of Water] (PMID 10559675)
- AQP3 protein results in increased transport of Water (PMID 9124401, 9374739)
- Dexamethasone promotes the reaction [AQP3 protein results in increased transport of Water] (PMID 9374739)
- Mercaptoethanol inhibits the reaction [Mercuric Chloride inhibits the reaction [AQP3 protein results in increased transport of Water]] (PMID 9124401)
- Mercuric Chloride inhibits the reaction [AQP3 protein results in increased transport of Water] (PMID 9124401)
- Mercuric Chloride inhibits the reaction [Dexamethasone promotes the reaction [AQP3 protein results in increased transport of Water]] (PMID 9374739)
- AQP8 protein results in increased transport of Water (PMID 19840149)
- Mercuric Chloride inhibits the reaction [AQP8 protein results in increased transport of Water] (PMID 19840149)
- AQP9 protein results in increased transport of Water (PMID 9514918)
- Mercuric Chloride inhibits the reaction [AQP9 protein results in increased transport of Water] (PMID 9514918)
- Water affects the reaction [Isoquinolines analog binds to and results in decreased activity of HPGDS protein] (PMID 22546671)
